Endoplasmic reticulum resident protein ERp44 (gene ERP44, UniProt Q3T0L2, BMDBP02719)

Organism: Bos taurus
Type: enzyme
General function: Posttranslational modification, protein turnover, chaperones
Specific function: Mediates thiol-dependent retention in the early secretory pathway, forming mixed disulfides with substrate proteins through its conserved CRFS motif. Inhibits the calcium channel activity of ITPR1. May have a role in the control of oxidative protein folding in the endoplasmic reticulum. Required to retain ERO1A and ERO1B in the endoplasmic reticulum (By similarity).

Associated metabolites:
Calcium